References for The Copper Transporter (Ctr) Family (TC 1.A.56)
============================================================

Abrusci, G., T. Tarenzi, M. Sturlese, G. Giachin, R. Battistutta, and G. Lattanzi. (2021). Comparative Molecular Dynamics Investigation of the Electromotile Hearing Protein Prestin. Int J Mol Sci 22:.
Akhter, J., P. Goswami, M.M. Ali Beg, S. Ahmad, A.K. Najmi, and S. Raisuddin. (2023). Protective effect of rosmarinic acid on the transmembrane transporter Ctr1 expression in cisplatin-treated mice. J Cancer Res Ther 19: 1753-1759.
Aller, S.G. and V.M. Unger. (2006). Projection structure of the human copper transporter CTR1 at 6 Å resolution reveals a compact trimer with a novel channel-like architecture. Proc. Natl. Acad. Sci. USA 103: 3627-3632.
Andrés-Colás, N., A. Perea-García, S. Puig, and L. Peñarrubia. (2010). Deregulated copper transport affects Arabidopsis development especially in the absence of environmental cycles. Plant Physiol. 153: 170-184.
Andrews, N.C. (2001). Mining copper transport genes. Proc. Natl. Acad. Sci. USA 98: 6543-6545.
Aupič, J., F. Lapenta, P. Janoš, and A. Magistrato. (2022). Intrinsically disordered ectodomain modulates ion permeation through a metal transporter. Proc. Natl. Acad. Sci. USA 119: e2214602119.
Barca, A., S. Ippati, E. Urso, C. Vetrugno, C. Storelli, M. Maffia, A. Romano, and T. Verri. (2019). Carnosine modulates the Sp1-Slc31a1/Ctr1 copper-sensing system and influences copper homeostasis in murine CNS-derived cells. Am. J. Physiol. Cell Physiol. 316: C235-C245.
Barhoom, S., M. Kupiec, X. Zhao, J.R. Xu, and A. Sharon. (2008). Functional characterization of CgCTR2, a putative vacuole copper transporter that is involved in germination and pathogenicity in Colletotrichum gloeosporioides. Eukaryot. Cell. 7: 1098-1108.
Barresi, V., A. Trovato-Salinaro, G. Spampinato, N. Musso, S. Castorina, E. Rizzarelli, and D.F. Condorelli. (2016). Transcriptome analysis of copper homeostasis genes reveals coordinated upregulation of SLC31A1,SCO1, and COX11 in colorectal cancer. FEBS Open Bio 6: 794-806.
Batzios, S., G. Tal, A.T. DiStasio, Y. Peng, C. Charalambous, P. Nicolaides, E.J. Kamsteeg, S.H. Korman, H. Mandel, P.J. Steinbach, L. Yi, S.R. Fair, M.E. Hester, A. Drousiotou, and S.G. Kaler. (2022). Newly identified disorder of copper metabolism caused by variants in CTR1, a high-affinity copper transporter. Hum Mol Genet 31: 4121-4130.
Beaudoin J., Thiele DJ., Labbe S. and Puig S. (2011). Dissection of the relative contribution of the Schizosaccharomyces pombe Ctr4 and Ctr5 proteins to the copper transport and cell surface delivery functions. Microbiology. 157(Pt 4):1021-31.
Beaudoin, J., S. Ekici, F. Daldal, S. Ait-Mohand, B. Guérin, and S. Labbé. (2013). Copper transport and regulation in Schizosaccharomyces pombe. Biochem Soc Trans 41: 1679-1686.
Bellemare, D.R., L. Shaner, K.A. Morano, J. Beaudoin, R. Langlois, and S. Labbé. (2002). Ctr6, a vacuolar membrane copper transporter in Schizosaccharomyces pombe. J. Biol. Chem. 277: 46676-46686.
Bertinato, J., E. Swist, L.J. Plouffe, S.P. Brooks, and M.R. L'abbé. (2008). Ctr2 is partially localized to the plasma membrane and stimulates copper uptake in COS-7 cells. Biochem. J. 409(3): 731-740.
Bertinato, J., N. Hidiroglou, R. Peace, K.A. Cockell, K.D. Trick, P. Jee, A. Giroux, R. Madère, G. Bonacci, M. Iskandar, S. Hayward, N. Giles, and M.R. L'Abbé. (2007). Sparing effects of selenium and ascorbic acid on vitamin C and E in guinea pig tissues. Nutr J 6: 7.
Bossak, K., S.C. Drew, E. Stefaniak, D. Płonka, A. Bonna, and W. Bal. (2018). The Cu(II) affinity of the N-terminus of human copper transporter CTR1: Comparison of human and mouse sequences. J Inorg Biochem. [Epub: Ahead of Print]
Choveaux, D.L., J.M. Przyborski, and J.D. Goldring. (2012). A Plasmodium falciparum copper-binding membrane protein with copper transport motifs. Malar J 11: 397.
Dalzon, B., J. Devcic, J. Bons, A. Torres, H. Diemer, S. Ravanel, V. Collin-Faure, S. Cianférani, C. Carapito, and T. Rabilloud. (2021). A proteomic view of cellular responses of macrophages to copper when added as ion or as copper-polyacrylate complex. J Proteomics 239: 104178.
Dancis, A., D. Haile, D.S. Yuan, and R.D. Klausner. (1994a). The Saccharomyces cerevisiae copper transport protein (Ctrlp). Biochemical characterization, regulation by copper, and physiologic role in copper uptake. J. Biol. Chem. 269: 25660-25667.
Dancis, A., D.S. Yuan, D. Haile, C. Askwith, D. Eide, C. Moehle, J. Kaplan, and R.D. Klausner. (1994b). Molecular characterization of a copper transport protein in S. cerevisiae: An unexpected role for copper in iron transport. Cell 76: 393-402.
De Feo, C.J., S. Mootien, and V.M. Unger. (2010). Tryptophan scanning analysis of the membrane domain of CTR-copper transporters. J. Membr. Biol. 234: 113-123.
De Feo, C.J., S.G. Aller, and V.M. Unger. (2007). A structural perspective on copper uptake in eukaryotes. Biometals 20: 705-716.
De Feo, C.J., S.G. Aller, G.S. Siluvai, N.J. Blackburn, and V.M. Unger. (2009). Three-dimensional structure of the human copper transporter hCTR1. Proc. Natl. Acad. Sci. USA 106: 4237-4242.
Deng, S. and W.X. Wang. (2023). A surge of copper accumulation in cell division revealed its cyclical kinetics in synchronized green alga Chlamydomonas reinhardtii. Sci Total Environ 899: 165566.
Dong Z., Wang Y., Wang C., Xu H., Guan L., Li Z. and Li F. (2015). Self-Assembly of the Second Transmembrane Domain of hCtr1 in Micelles and Interaction with Silver Ion. J Phys Chem B. 119(26):8302-12.
Du X., Wang X., Li H. and Sun H. (2012). Comparison between copper and cisplatin transport mediated by human copper transporter 1 (hCTR1). Metallomics. 4(7):679-85.
Dumay, Q.C., A.J. Debut, N.M. Mansour, and M.H. Saier, Jr. (2006). The copper transporter (Ctr) family of Cu+ uptake systems. J. Mol. Microbiol. Biotechnol. 11: 10-19.
Eide, D. and M. L. Guerinot. (1997). Metal ion uptake in eukaryotes. ASM News 63: 199-205.
Eisses, J.F. and J.H. Kaplan. (2002). Molecular characterization of hCTR1, the human copper uptake protein. J. Biol. Chem. 277: 29162-29171.
Eisses, J.F. and Kaplan, J.H. (2005). The mechanism of copper uptake mediated by human CTR1: a mutational analysis. J. Biol. Chem. 280: 37159-37168.
Garcia-Molina, A., N. Andrés-Colás, A. Perea-García, S. Del Valle-Tascón, L. Peñarrubia, and S. Puig. (2011). The intracellular Arabidopsis COPT5 transport protein is required for photosynthetic electron transport under severe copper deficiency. Plant J. 65: 848-860.
Guo, Y., K. Smith, and M.J. Petris. (2004). Cisplatin stabilizes a multimeric complex of the human Ctr1 copper transporter. Requirement for the extracellular methionine-rich clusters. J. Biol. Chem. 279: 46393-46399.
Harris, E.D. (2000). Cellular copper transport and metabolism. Annu. Rev. Nutr. 20: 291-310.
Hofmann, L. and S. Ruthstein. (2022). EPR Spectroscopy Provides New Insights into Complex Biological Reaction Mechanisms. J Phys Chem B 126: 7486-7494.
Ilyechova, E.Y., E. Bonaldi, I.A. Orlov, E.A. Skomorokhova, L.V. Puchkova, and M. Broggini. (2019). CRISP-R/Cas9 Mediated Deletion of Copper Transport Genes CTR1 and DMT1 in NSCLC Cell Line H1299. Biological and Pharmacological Consequences. Cells 8:.
Jiang, Q., Y. Deng, S. Li, D. Yang, and L. Tao. (2023). Sub-lethal concentrations of chlorhexidine inhibit growth by disrupting ROS and metal ion homeostasis. J Oral Microbiol 15: 2278937.
Jiang, Z., J. Li, M. Shi, Y. Li, N. Sun, K. Xi, X. Li, D. Zhao, X. Leng, Z. Zhou, and H. Dong. (2025). Hypoxia, cuproptosis, and osteoarthritis: Unraveling the molecular crosstalk. Redox Biol 85: 103757.
Jung, H.I., S.R. Gayomba, M.A. Rutzke, E. Craft, L.V. Kochian, and O.K. Vatamaniuk. (2012). COPT6 Is a Plasma Membrane Transporter That Functions in Copper Homeostasis in Arabidopsis and Is a Novel Target of SQUAMOSA Promoter-binding Protein-like 7. J. Biol. Chem. 287: 33252-33267.
Kadioglu, O., J. Serly, E.J. Seo, I. Vincze, C. Somlai, M.E. Saeed, J. Molnár, and T. Efferth. (2015). Molecular Docking Analysis of Steroid-based Copper Transporter 1 Inhibitors. Anticancer Res 35: 6505-6508.
Kaplan, J.H. and S. Lutsenko. (2009). Copper transport in mammalian cells: special care for a metal with special needs. J. Biol. Chem. 284: 25461-25465.
Klaumann, S., S.D. Nickolaus, S.H. Fürst, S. Starck, S. Schneider, H. Ekkehard Neuhaus, and O. Trentmann. (2011). The tonoplast copper transporter COPT5 acts as an exporter and is required for interorgan allocation of copper in Arabidopsis thaliana. New Phytol 192: 393-404.
Kuo, Y.-M., B. Zhou, D. Cosco, and J. Gitschier. (2001). The copper transporter CTR1 provides an essential function in mammalian embryonic development. Proc. Natl. Acad. Sci. USA 98: 6836-6841.
Larson, C.A., P.L. Adams, B.G. Blair, R. Safaei, and S.B. Howell. (2010). The role of the methionines and histidines in the transmembrane domain of mammalian copper transporter 1 in the cellular accumulation of cisplatin. Mol Pharmacol 78: 333-339.
Lee, J., J.R. Prohaska, and D.J. Thiele. (2001). Essential role for mammalian copper transporter Ctr1 in copper homeostasis and embryonic development. Proc. Natl. Acad. Sci. USA 98: 6842-6847.
Lee, J., M.M.O. Peña, Y. Nose, and D.J. Thiele. (2002). Biochemical characterization of the human copper transporter Ctr1. J. Biol. Chem. 277: 4380-4387.
Lee, S., S.B. Howell, and S.J. Opella. (2007). NMR and mutagenesis of human copper transporter 1 (hCtr1) show that Cys-189 is required for correct folding and dimerization. Biochim. Biophys. Acta. 1768: 3127-3134.
Mackenzie, N.C., M. Brito, A.E. Reyes, and M.L. Allende. (2004). Cloning, expression pattern and essentiality of the high-affinity copper transporter 1 (ctr1) gene in zebrafish. Gene 328: 113-120.
Martins, V., M. Hanana, E. Blumwald, and H. Gerós. (2012). Copper transport and compartmentation in grape cells. Plant Cell Physiol. 53: 1866-1880.
Marvin, M.E., R.P. Mason, and A.M. Cashmore. (2004). The CaCTR1 gene is required for high-affinity iron uptake and is transcriptionally controlled by a copper-sensing transactivator encoded by CaMAC1. Microbiology 150: 2197-2208.
Maryon EB., Molloy SA., Ivy K., Yu H. and Kaplan JH. (2013). Rate and regulation of copper transport by human copper transporter 1 (hCTR1). J Biol Chem. 288(25):18035-46.
Molloy, S.A. and J.H. Kaplan. (2009). Copper-dependent recycling of hCTR1, the human high affinity copper transporter. J. Biol. Chem. 284: 29704-29713.
Nose, Y., E.M. Rees, and D.J. Thiele. (2006). Structure of the Ctr1 copper trans'PORE'ter reveals novel architecture. Trends Biochem. Sci. 31: 604-607.
Okada, M., S. Kajimoto, and T. Nakabayashi. (2018). Embedding a Metal Binding Motif for Copper Transporter into a Lipid Bilayer by Cu(I) Binding. J Phys Chem B. [Epub: Ahead of Print]
Page, M.D., J. Kropat, P.P. Hamel, and S.S. Merchant. (2009). Two Chlamydomonas CTR Copper Transporters with a Novel Cys-Met Motif Are Localized to the Plasma Membrane and Function in Copper Assimilation. Plant Cell 21: 928-943.
Park YS., Lian H., Chang M., Kang CM. and Yun CW. (2014). Identification of high-affinity copper transporters in Aspergillus fumigatus. Fungal Genet Biol. 73:29-38.
Puig, S., J. Lee, M. Lau, and D.J. Thiele. (2002). Biochemical and genetic analyses of yeast and human high affinity copper transporters suggest a conserved mechanism for copper uptake. J. Biol. Chem. 277: 26021-26030.
Rees, E.M. and D.J. Thiele. (2007). Identification of a vacuole-associated metalloreductase and its role in Ctr2-mediated intracellular copper mobilization. J. Biol. Chem. 282: 21629-21638.
Romero, P., A. Gabrielli, R. Sampedro, A. Perea-García, S. Puig, and M.T. Lafuente. (2021). Identification and molecular characterization of the high-affinity copper transporters family in Solanum lycopersicum. Int J Biol Macromol 192: 600-610.
Rosas-Santiago, P., K. Zechinelli Pérez, M.F. Gómez Méndez, F. Vera López Portillo, J.L. Ruiz Salas, E. Cordoba Martínez, A. Acosta Maspon, and O. Pantoja. (2021). A differential subcellular localization of two copper transporters from the COPT family suggests distinct roles in copper homeostasis in Physcomitrium patens. Plant Physiol. Biochem 167: 459-469. [Epub: Ahead of Print]
Rubino, J.T., M.P. Chenkin, M. Keller, P. Riggs-Gelasco, and K.J. Franz. (2011). A comparison of methionine, histidine and cysteine in copper(I)-binding peptides reveals differences relevant to copper uptake by organisms in diverse environments. Metallomics 3: 61-73.
Rubino, J.T., P. Riggs-Gelasco, and K.J. Franz. (2010). Methionine motifs of copper transport proteins provide general and flexible thioether-only binding sites for Cu(I) and Ag(I). J Biol Inorg Chem 15: 1033-1049.
Sancenón, V., S. Puig, I. Nateu-Andrés, E. Dorcey, D.J. Thiele, and L. Peñarrubia. (2004). The Arabidopsis copper transporter COPT1 functions in root elongation and pollen development. J. Biol. Chem. 279: 15348-15355.
Selim, M.S., A.B. Kassem, N.A. El-Bassiouny, A. Salahuddin, R.Y. Abu El-Ela, and M.S. Hamza. (2023). Polymorphic renal transporters and cisplatin''s toxicity in urinary bladder cancer patients: current perspectives and future directions. Med Oncol 40: 80.
Sinani, D., D.J. Adle, H. Kim, and J. Lee. (2007). Distinct mechanisms for Ctr1-mediated copper and cisplatin transport. J. Biol. Chem. 282: 26775-26785.
Soll, S.J., S.J. Neil, and P.D. Bieniasz. (2010). Identification of a receptor for an extinct virus. Proc. Natl. Acad. Sci. USA 107: 19496-19501.
Song, G., H. Dong, D. Ma, H. Wang, X. Ren, Y. Qu, H. Wu, J. Zhu, W. Song, Y. Meng, L. Wang, T. Liu, X. Shen, Y. Zhao, and C. Zhu. (2021). Tetrahedral Framework Nucleic Acid Delivered RNA Therapeutics Significantly Attenuate Pancreatic Cancer Progression via Inhibition of CTR1-Dependent Copper Absorption. ACS Appl Mater Interfaces 13: 46334-46342.
Turski, M.L., and D.J. Thiele. (2007). Drosophila Ctr1A functions as a copper transporter essential for development. J. Biol. Chem. 282: 24017-24026.
Vatansever, R., I.I. Ozyigit, and E. Filiz. (2016). Genome-Wide Identification and Comparative Analysis of Copper Transporter Genes in Plants. Interdiscip Sci. [Epub: Ahead of Print]
Wang, X., P. Jiang, P. Wang, C.S. Yang, X. Wang, and Q. Feng. (2015). EGCG Enhances Cisplatin Sensitivity by Regulating Expression of the Copper and Cisplatin Influx Transporter CTR1 in Ovary Cancer. PLoS One 10: e0125402.
Wee, N.K., D.C. Weinstein, S.T. Fraser, and S.J. Assinder. (2013). The mammalian copper transporters CTR1 and CTR2 and their roles in development and disease. Int J Biochem. Cell Biol. 45: 960-963.
Wu, X., D. Sinani, H. Kim, and J. Lee. (2009). Copper transport activity of yeast Ctr1 is down-regulated via its C terminus in response to excess copper. J. Biol. Chem. 284: 4112-4122.
Wunderlich, J. (2022). Updated List of Transport Proteins in. Front Cell Infect Microbiol 12: 926541.
Yang L., Huang Z. and Li F. (2012). Structural insights into the transmembrane domains of human copper transporter 1. J Pept Sci. 18(7):449-55.
Zhang H., Yang J., Wang W., Li D., Hu X., Wang H., Wei M., Liu Q., Wang Z. and Li C. (2015). Genome-wide identification and expression profiling of the copper transporter gene family in Populus trichocarpa. Plant Physiol Biochem. 97:451-60.
Zhou H., K.M. Cadigan, D.J. Thiele. (2003) A copper-regulated transporter required for copper acquisition, pigmentation, and specific stages of development in Drosophila melanogaster. J. Biol. Chem. 278:48210-48218.
Zhou, B. and J. Gitschier. (1997). hCTR1: a human gene for copper uptake identified by complementation in yeast. Proc. Natl. Acad. Sci. USA 94: 7481-7486.
Zhou, H. and D.J. Thiele. (2001). Identification of a novel high affinity copper transport complex in the fission yeast Schizosaccharomyces pombe. J. Biol. Chem. 276: 20529-20535.
Zimnicka, A.M., E.B. Maryon, and J.H. Kaplan. (2007). Human copper transporter hCTR1 mediates basolateral uptake of copper into enterocytes: implications for copper homeostasis. J. Biol. Chem. 282: 26471-26480.